Pathway: ectoine biosynthesis
Organism: Mycolicibacterium gilvum (strain PYR-GCK) (Mycobacterium gilvum (strain PYR-GCK))

Class: Amine and polyamine biosynthesis

Sub-pathway: L-ectoine from L-aspartate 4-semialdehyde
Step 3 of 3: L-ectoine synthase, gene ectC (Mflv_4834), UniProt A4TEW9, EC 4.2.1.108
  (2S)-4-acetamido-2-aminobutanoate = L-ectoine + H2O [RHEA:17281]
  Evidence for the pathway: by sequence model
